Curated chemical-gene interactions, Comparative Toxicogenomics Database
Organism: Xenopus laevis

The compound results in increased expression of mRNA:
- THIBZ.S (PMID 35164063)

Interactions in context:
- the compound inhibits the reaction [[6-fluorotestosterone co-treated with Norgestrel] binds to and results in increased activity of AR.L protein] (PMID 33049310)
- the compound binds to and results in increased activity of ESR1.L protein (PMID 33049310)
- the compound binds to and results in increased activity of ESR2.L protein (PMID 33049310)
- the compound inhibits the reaction [Triiodothyronine results in increased expression of THIBZ.S mRNA] (PMID 35164063)

Compound: oxybenzone (MeSH C005290)
